TPP regulon
Rhizobium etli CFN 42, RegPrecise 3

Biological process: Thiamine biosynthesis
Effector: Thiamine pyrophosphate
Regulator family: RF00059
Regulog: TPP - Rhizobiales
Regulator type: RNA regulatory element
Size: 8 genes in 3 operons
Method: comparative genomics reconstruction; positions are relative to the first gene's start codon

Regulated operons:
- thiM. Element: CGATGAGAGACAGGG... at -165 (score 54). Genes: thiM (RHE_PE00337): Hydroxyethylthiazole kinase (EC 2.7.1.50).
- thiX-thiZ-thiY. Element: CGAAATAACAGGGGA... at -273 (score 58.4). Genes: thiX (RHE_CH03864): Hydroxymethylpyrimidine ABC transporter, transmembrane component; thiZ (RHE_CH03865): Hydroxymethylpyrimidine ABC transporter, ATPase component; thiY (RHE_CH03866): Hydroxymethylpyrimidine ABC transporter, substrate-binding component.
- thiC-thiO-thiG-thiE. Element: GACCATTCACCAGGG... at -228 (score 66.5). Genes: thiC (RHE_PB00082): Thiamin biosynthesis protein ThiC; thiO (RHE_PB00081): Glycine oxidase ThiO (EC 1.4.3.19); thiG (RHE_PB00080): Thiazole biosynthesis protein ThiG; thiE (RHE_PB00079): Thiamin-phosphate pyrophosphorylase (EC 2.5.1.3).
